Reaction: UDP-2-acetamido-3-dehydro-2-deoxy-alpha-D-glucopyranose (MNXM1100491) + L-glutamate (MNXM741173) = UDP-2-acetamido-3-amino-2,3-dideoxy-alpha-D-glucopyranose (MNXM1132917) + 2-oxoglutarate (MNXM1368744)
Mass and charge balanced.
Compounds:
- UDP-2-acetamido-3-dehydro-2-deoxy-alpha-D-glucopyranose (MNXM1100491; chebi:78981), C17H23N3O17P2, charge -2, SMILES CC(=O)N[C@@H]1C(=O)[C@H](O)[C@@H](CO)O[C@@H]1OP(=O)([O-])OP(=O)([O-])OC[C@H]1O[C@@H](N2C=CC(=O)NC2=O)[C@H](O)[C@@H]1O
- L-glutamate (MNXM741173; chebi:29985), C5H8NO4, charge -1, SMILES [NH3+][C@@H](CCC(=O)[O-])C(=O)[O-]
- UDP-2-acetamido-3-amino-2,3-dideoxy-alpha-D-glucopyranose (MNXM1132917; chebi:184123), C17H27N4O16P2, charge -1, SMILES CC(=O)N[C@H]1[C@@H](OP(=O)([O-])OP(=O)([O-])OC[C@H]2O[C@@H](N3C=CC(=O)NC3=O)[C@H](O)[C@@H]2O)O[C@H](CO)[C@@H](O)[C@@H]1[NH3+]
- 2-oxoglutarate (MNXM1368744; chebi:16810), C5H4O5, charge -2, SMILES O=C([O-])CCC(=O)C(=O)[O-]

The same reaction in each source database:
- KEGG: UDP-2-acetamido-3-amino-2,3-dideoxy-alpha-D-glucopyranose + 2-Oxoglutarate <=> UDP-2-acetamido-3-dehydro-2-deoxy-alpha-D-glucopyranose + L-Glutamate
- MetaCyc: UDP-2-acetamido-3-amino-2,3-dideoxy-alpha-D-glucopyranose + 2-oxoglutarate + H+ <=> UDP-N-acetyl-3-dehydro-alpha-D-glucosamine + L-glutamate
- Rhea: UDP-2-acetamido-3-amino-2,3-dideoxy-alpha-D-glucopyranose + 2-oxoglutarate = UDP-2-acetamido-3-dehydro-2-deoxy-alpha-D-glucopyranose + L-glutamate

Names: UDP-2-acetamido-3-amino-2,3-dideoxy-alpha-D-glucopyranose:2-oxoglutarate aminotransferase; UDP-N-acetyl-3-dehydro-alpha-D-glucosamine 3-aminotranferase
EC numbers: 2.6.1.122 (UDP-N-acetyl-3-dehydro-alpha-D-glucosamine 3-aminotranferase)
Source identifiers: KEGG R12936, MetaCyc RXN-22424, Rhea 69468
MetaNetX MNXR193905
